# Sertad1
Organism: Mus musculus
Protein name: SERTA domain-containing protein 1

Receptors in cell-cell communication lists:
- Ar (Androgen receptor): listed by LIANA mouse consensus